RHEA:82479: (R)-lactate + FAD + H(+) = FADH2 + pyruvate

Left side:
- (R)-lactate: CHEBI:16004; formula C3H5O3, charge -1; SMILES C[C@@H](O)C(=O)[O-]
- FAD [FAD(3−)]: CHEBI:57692; formula C27H30N9O15P2, charge -3; SMILES Cc1cc2nc3c(=O)[n-]c(=O)nc-3n(C[C@H](O)[C@H](O)[C@H](O)COP(=O)([O-])OP(=O)([O-])OC[C@H]3O[C@@H](n4cnc5c(N)ncnc54)[C@H](O)[C@@H]3O)c2cc1C
- H(+) [hydron]: CHEBI:15378; formula H, charge 1; SMILES [H+]
Right side:
- FADH2 [FADH2(2−)]: CHEBI:58307; formula C27H33N9O15P2, charge -2; SMILES Cc1cc2c(cc1C)N(C[C@H](O)[C@H](O)[C@H](O)COP(=O)([O-])OP(=O)([O-])OC[C@H]1O[C@@H](n3cnc4c(N)ncnc43)[C@H](O)[C@@H]1O)c1[nH]c(=O)[nH]c(=O)c1N2
- pyruvate: CHEBI:15361; formula C3H3O3, charge -1; SMILES CC(=O)C(=O)[O-]
Reaction SMILES (left to right): C[C@@H](O)C(=O)[O-].CC1=CC2=C(C=C1C)N(C[C@H](O)[C@H](O)[C@H](O)COP(=O)([O-])OP(=O)([O-])OC[C@H]1O[C@@H](N3C=NC4=C3N=CN=C4N)[C@H](O)[C@@H]1O)C1=NC(=O)[N-]C(=O)C1=N2.[H+]>>CC1=CC2=C(C=C1C)N(C[C@H](O)[C@H](O)[C@H](O)COP(=O)([O-])OP(=O)([O-])OC[C@H]1O[C@@H](N3C=NC4=C3N=CN=C4N)[C@H](O)[C@@H]1O)C1=C(N2)C(=O)NC(=O)N1.CC(=O)C(=O)[O-]
Status: approved, chemically balanced.
Gene Ontology function: GO:0140170 D-lactate dehydrogenase (FAD) activity
Specific form of: (R)-lactate + A = pyruvate + AH2 (RHEA:15089); a (2R)-2-hydroxycarboxylate + FAD + H(+) = a 2-oxocarboxylate + FADH2 (RHEA:82511)

Enzymes curated in Swiss-Prot (3 proteins, 3 organisms):
- Danio rerio (Zebrafish) (Brachydanio rerio): ldhd, D-lactate dehydrogenase, mitochondrial (F1QXM5; physiological direction left-to-right; experimental; PMID:30931947)
- Homo sapiens (Human): LDHD, D-lactate dehydrogenase, mitochondrial (Q86WU2; physiological direction left-to-right; experimental; PMID:30931947, PMID:38373542)
- Mus musculus (Mouse): Ldhd, D-lactate dehydrogenase, mitochondrial (Q7TNG8; physiological direction left-to-right; experimental; PMID:37863926)

Literature: PMID:38373542, PMID:37863926
